RPL6: innate immunity interactions
Curated in InnateDB. Organism: Homo sapiens.

- RNF2 interacts with RPL6 (physical association). anti bait coimmunoprecipitation, epithelial cell, prostate gland, PMID 24457600; affinity chromatography technology, PMID 24457600
- RPL6 interacts with STAU1 (physical association). tandem affinity purification, epithelial cell, embryonic kidney cell line, PMID 16049941; affinity chromatography technology, PMID 15303970; affinity chromatography technology, PMID 23125841
- RPL6 interacts with YWHAE (physical association). anti tag coimmunoprecipitation, epithelial cell, embryonic kidney cell line, PMID 20462248; affinity chromatography technology, PMID 20462248